MiRNA targets’ regulatory network
A Bioinformatic Study of Genetics Involved in Determining Mild Traumatic Brain Injury Severity and Recovery. Mahnaz Tajik, et al. Biomedicines. 2025 Nov;13(11). PMC12650054, F7

The miRNA targets’ regulatory network. Red ovals represent mTBI candidate genes, and green rectangles indicate predicted miRNA targets. Dashed purple arrows show the regulatory relationships between miRNAs and their target genes. Pathway analysis revealed that these miRNA targets are primarily involved in nervous system signaling, neuron projection, and cell differentiation

Candidate Homo sapiens genes, from OCR of the figure and alias matching: GFAP, BDNF, CACNA1A, DRD2, ASIC1, MBP, AQP4, COMT, APOE
